MNXR177004: RXN-7797.c

Reaction: NAD(P) (MNXM137) + Plant-Ceramides-III (MNXM680678) + H2O (WATER) = NAD(P)H (MNXM162231) + Plant-Ceramides-I (MNXM680676)
Not balanced or not checked.

The same reaction in each source database:
- ModelSEED rxn24448 (RXN-7797.c): NADH-P-OR-NOP + Plant-Ceramides-I = H2O + NAD-P-OR-NOP + Plant-Ceramides-III
- ModelSEED rxn24449 (RXN-7797.v): NADH-P-OR-NOP + Plant-Ceramides-I = H2O + NAD-P-OR-NOP + Plant-Ceramides-III
